# ATP-dependent helicase STH1/SNF2
KEGG ortholog K11786
Symbol: STH1_SNF2
EC: 5.6.2.-

Functional classification
KEGG Orthology (KO) > Brite Hierarchies > Protein families: genetic information processing > Transcription machinery
KEGG Orthology (KO) > Brite Hierarchies > Protein families: genetic information processing > Chromosome and associated proteins
Transcription machinery > Eukaryotic type > RNA polymerase II system > Coactivators > SWI/SNF complex
Transcription machinery > Eukaryotic type > RNA polymerase II system > Coactivators > RSC complex
Chromosome and associated proteins > Eukaryotic type > Chromatin remodeling factors > RSC complex
Chromosome and associated proteins > Eukaryotic type > Chromatin remodeling factors > SWI/SNF complex

Genes in model organisms
Saccharomyces cerevisiae (budding yeast): STH1, SNF2
Schizosaccharomyces pombe (fission yeast): snf22, snf21

References
Erkina TY et al. Functional interplay between chromatin remodeling complexes RSC, SWI/SNF and ISWI in regulation of yeast heat shock genes. Nucleic Acids Res 38:1441-9 (2010) doi:10.1093/nar/gkp1130
Hsu JM et al. The yeast RSC chromatin-remodeling complex is required for kinetochore function in chromosome segregation. Mol Cell Biol 23:3202-15 (2003) doi:10.1128/MCB.23.9.3202-3215.2003
